MNXR162372: L proline transport out via proton antiport

Reaction: PMF (MNXM01) [side 1] + L-proline (MNXM114) [side 2] = PMF (MNXM01) [side 2] + L-proline (MNXM114) [side 1]
Mass and charge balanced. Transport between compartments.
Compounds:
- PMF (MNXM01; mnx:PMF), H, charge 1, SMILES [H+]
- L-proline (MNXM114; chebi:60039), C5H9NO2, charge 0, SMILES O=C([O-])[C@@H]1CCC[NH2+]1

The same reaction in each source database:
- BiGG PROt3 (L proline transport out via proton antiport): H+ [cytosol] + L-Proline [extracellular] = L-Proline [cytosol] + H+ [extracellular]
